Pathway figure: FtbZIP5 of Fagopyrum tataricum is involved in the ABA-dependent signaling pathway and may improve the stress tolerance of plants via the phosphorylation of FtSnRK2.6
Paper: Tartary Buckwheat Transcription Factor FtbZIP5, Regulated by FtSnRK2.6, Can Improve Salt/Drought Resistance in Transgenic Arabidopsis. Qi Li, et al. Int J Mol Sci. 2020 Feb;21(3):1123. PMC7037857, F12
Automatic matches of the figure's words to Homo sapiens gene names (unchecked): RAB18

Caption: FtbZIP5 of Fagopyrum tataricum is involved in the ABA-dependent signaling pathway and may improve the stress tolerance of plants via the phosphorylation of FtSnRK2.6. Dotted and dashed lines indicate that the relationship between the two is not directly proved, while complete arrow lines indicate that it has been confirmed.
